MNXR113399: 3-methyl-D-ornithine--L-lysine ligase

Reaction: Products of ATP breakdown + (3R)-3-methyl-D-ornithyl-N(6)-L-lysine = L-lysine + (3R)-3-methyl-D-ornithine + ATP
Not balanced or not checked.
EC numbers: 6.3.2.59 (3-methyl-D-ornithine--L-lysine ligase)

The same reaction in each source database:
- KEGG R10011: L-Lysine + (2R,3R)-3-Methylornithine + ATP <=> (2R,3R)-3-Methylornithinyl-N6-lysine + Products of ATP breakdown
- ModelSEED rxn39966: ATP + L-Lysine + (2R,3R)-3-methylornithine = Products of ATP breakdown + (2R,3R)-3-methylornithinyl-N6-lysine
